Y37D8A.2, Protein Y37D8A.2 (Caenorhabditis elegans)
===================================================

Lipid-related gene in the LIPID MAPS Proteome Database (LMP007974). Gene ID 176698. UniProt Q9XWV2.

Synonyms: CELE_Y37D8A.2
Alternate names: Protein Y37D8A.2
EC Number: 3.1.1.-
Function: Putative phospholipase. {ECO:0000250}.
Similarity: Belongs to the phospholipase B-like family. {ECO:0000305}.
Subcellular Location: Lysosome {ECO:0000250}.
GO function: hydrolase activity (IEA)
GO process: lipid catabolic process (IEA)
GO component: lysosome (IEA)
Domains: Phospholipase B-like